MGP2, sialyltransferase-like protein (Arabidopsis thaliana)

Lipid-related gene in the LIPID MAPS Proteome Database (LMP011282). Gene ID 837388. UniProt Q8VZJ0, F4HXN8.

Synonyms: F22O13.14; F22O13_14; MALE GAMETOPHYTE DEFECTIVE 2; MGP2
GO function: sialyltransferase activity (IEA)
GO process: protein glycosylation (IEA)
Domains: Glycosyl transferase, family 29